A drug

## Properties
* Formula: C13H16N2. HCl
* Exact mass: 236.1080
* Mol weight: 236.74

## Efficacy
* Analgesic (veterinary), Sedative (veterinary), alpha2-Adrenergic receptor agonist

## Targets
* ADRA2

## Pathways of the targets
* Neuroactive ligand-receptor interaction (hsa04080)

## Class
* Cardiovascular agent
* DG01456  Adrenergic receptor agonist
* DG01450  alpha-Adrenergic receptor agonist
* DG01449  alpha2-Adrenergic receptor agonist

This drug is Medetomidine hydrochloride (USAN).
KEGG drug D04883

## Classification
* Drug groups > Cardiovascular agent > DG01456  Adrenergic receptor agonist > DG01450  alpha-Adrenergic receptor agonist > DG01449  alpha2-Adrenergic receptor agonist > DG01320  Medetomidine
* Target-based classification of drugs > G Protein-coupled receptors > Rhodopsin family > Adrenaline > ADRA2

## Comment
* Chemical structure group: DG01320

## Cross-references
* CAS: 86347-15-1
* PubChem: 47206647
* ChEBI: 48556
* LigandBox: D04883
* NIKKAJI: J346.513F
